Organism: Homo sapiens
EC: 2.7.11.24
General function: Involved in MAP kinase activity
Specific function: Involved in both the initiation and regulation of meiosis, mitosis, and postmitotic functions in differentiated cells by phosphorylating a number of transcription factors such as ELK-1. Phosphorylates EIF4EBP1; required for initiation of translation. Phosphorylates microtubule-associated protein 2 (MAP2). Phosphorylates SPZ1. Phosphorylates heat shock factor protein 4 (HSF4)
Domains: Pkinase (PF00069)

## Associated metabolites
Magnesium; Sumatriptan; Simvastatin; Sulindac (PMID 11245463, 12566304, 15548677, 16138927, 16546990); Arsenic trioxide (PMID 12472888, 14516795, 14674888, 15849723, 17158527); Adenosine triphosphate; ADP

## Gene Ontology
Function: catalytic activity; map kinase activity; receptor signaling protein serine/threonine kinase activity; protein serine/threonine kinase activity; protein kinase activity; atp binding; adenyl nucleotide binding; binding; transferase activity; transferase activity, transferring phosphorus-containing groups; kinase activity; nucleoside binding; purine nucleoside binding; adenyl ribonucleotide binding
Process: phosphorus metabolic process; phosphate metabolic process; phosphorylation; cellular metabolic process; protein amino acid phosphorylation; metabolic process

## References
PMID 15489334, PMID 18669648, PMID 19690332, PMID 18691976, PMID 19369195, PMID 17081983, PMID 19413330, PMID 18083107, PMID 15951569, PMID 19534553, PMID 17389395, PMID 17344846, PMID 17192257, PMID 1540184, PMID 1319925, PMID 8794306, PMID 11912194, PMID 16581800, PMID 18435604, PMID 18296648, PMID 7687743, PMID 18983981

Protein: Mitogen-activated protein kinase 3 (gene MAPK3, UniProt P27361, HMDBP01263, locus 16p11.2); also called ERK-1, ERT2, Extracellular signal-regulated kinase 1, Insulin-stimulated MAP2 kinase, MAP kinase 1, MAP kinase 3, MAP kinase isoform p44, MAPK 1, MAPK 3, Microtubule-associated protein 2 kinase, Mitogen-activated protein kinase 1, p44-ERK1, p44-MAPK